Organism: Borreliella burgdorferi (strain ATCC 35210 / DSM 4680 / CIP 102532 / B31) (Borrelia burgdorferi)

Sub-pathway: UMP from uridine
Step 1 of 1: Uridine kinase, gene udk (BB_0015), UniProt Q59190, EC 2.7.1.48
  uridine + ATP = UMP + ADP + H(+) [RHEA:16825]
  cytidine + ATP = CMP + ADP + H(+) [RHEA:24674]
  Location: Cytoplasm

Pathway: UMP biosynthesis via salvage pathway (pyrimidine metabolism) in Borreliella burgdorferi (strain ATCC 35210 / DSM 4680 / CIP 102532 / B31) (Borrelia burgdorferi).
